MNXR180116: rxn908_m

Reaction: (E)-caffeyl aldehyde (MNXM4498) = (E)-4-coumaraldehyde (MNXM4534) + H2O (WATER)
Not balanced or not checked.
Compounds:
- (E)-caffeyl aldehyde (MNXM4498; chebi:28323), C9H8O3, charge 0, SMILES O=C/C=C/C1=CC(O)=C(O)C=C1
- (E)-4-coumaraldehyde (MNXM4534; chebi:28353), C9H8O2, charge 0, SMILES O=C/C=C/C1=CC=C(O)C=C1
- H2O (WATER; mnx:WATER), H2O, charge 0, SMILES [H]O[H]
EC numbers: 1.14.13.-

The same reaction in each source database:
- ModelSEED rxn32188 (rxn908_m): H2O + p-Coumaraldehyde = 2 H+ + Caffeyl aldehyde
- ModelSEED rxn32201 (rxn908_r): H2O + p-Coumaraldehyde = 2 H+ + Caffeyl aldehyde
